Reactions of EC class 1.3 outside named pathways (BKMS-react)

-  (EC 1.3): 1-Chloro-2,2-bis(4'-chlorophenyl)ethylene + 2 H+ + 2 e- <=> 1-Chloro-2,2-bis(4'-chlorophenyl)ethane
   note: DDMS dehydrogenase; natural substrates
   ids: KEGG R05398
-  (EC 1.3): Benzoyl-CoA + Reduced acceptor <=> Cyclohexa-1,5-diene-1-carbonyl-CoA + Acceptor
   note: natural substrates, generic
   ids: 
-  (EC 1.3): 4-methylbenzoyl-CoA + ATP + H2O + reduced two electron carrier = 4-methylcyclohex-1,5-diene-1-carbonyl-CoA + ADP + phosphate + oxidized electron carrier + H+
   note: natural substrates, generic
   ids: MetaCyc RXN-13782
-  (EC 1.3): (-)-alpha-cuprenene + oxidized electron carrier = (-)-cuparene + reduced two electron carrier
   note: Arabidopsis thaliana has at least 32 genes with sequence similarity to known terpene synthase (TPS) genes |CITS: [12207221]|, each of which are expressed in one or more organs |CITS: [16297850]|. Terpene synthase genes expressed predominantly in flowers have been further investigated for reactions catalyzed. In flowers, (-)cuparene appears to spontaneously form from rearrangement of an enzymatically derived product of terpene synthase, α-cuprenene |CITS: [15918888]|.  Volatile terpenoids have been identified in floral emissions of Arabidopsis thaliana and associated with pollinator attraction |CITS: [11960742]|, which may serve to produce the limited amount of outcrossing which has been observed in this self-compatible species |CITS: [Abbott89]|. However, production of floral volatile terpenes may serve other functions, such as protection against oxidative stress |CITS: [11743121]| or defense against pathogens |CITS: [10515903]|. Alternatively, this may be a trait that has not yet been eliminated by drift or selection after A. thaliana diverged in this clade containing a number of related self-incompatible species |CITS: [11018155]|.; natural substrates, generic
   ids: MetaCyc RXN-8427
-  (EC 1.3): (+)-neodihydrocarveol + oxidized electron carrier = (+)-trans-carveol + reduced two electron carrier
   note: natural substrates, generic
   ids: MetaCyc RXN-9388